Pathway figure: Innate immunity and antiretroviral activities
Paper: Pathways towards human immunodeficiency virus elimination. Prasanta K. Dash, et al. EBioMedicine. 2020 Mar;53:102667. PMC7047153, Fig. 1
Candidate Homo sapiens genes, from OCR of the figure and alias matching: CD4, MYD88, IRF7

Caption: Innate immunity and antiretroviral activities. Upon HIV infection, virus dissemination occurs rapidly from viral sanctuary sites such as memory CD4+ T cells and macrophages. Early innate host immune response dictates viral load at the acute phase. While inflammation contributes critically to innate control of infection, it also recruits HIV target cells during the acute phase, impairs CD4+ T cell recovery, and promotes disease progression and viral latency. The latency can be reversed by several LRAs leading to activation of quiescent cells and exposure of the viral antigens by APCs rending the subsequent removal of infected cells by CTL mediated immunity (A). To combat HIV, the immune system has evolved complex and diverse transcriptional signatures, driving differential cellular and humoral responses. These signatures are induced by immune receptors, in this case Toll like receptors (e.g. TLR2) sensing the pathogen (HIV-1) and by the production of cytokines at the earliest onset of infection. The virus-mediated release of molecules in contact with TLR7 activate the MyD88 pathway, blocking the function of IRF7 and NF-κB response generally induced by viral signaling and ultimately secretion of cytokines like interferons leading to a restoration of immune function and viral clearance. This specific nature of immune activation is as critical to HIV-1 clearance as the induction of an adaptive immune response (B).
